A KEGG ortholog group

Pathways
Parathyroid hormone synthesis, secretion and action (map04928)

The ortholog described above: osteocalcin
KEGG ortholog K22609
Symbol: BGLAP

Genes in model organisms
Homo sapiens (human): BGLAP
Mus musculus (house mouse): Bglap3, Bglap, Bglap2
Rattus norvegicus (rat): Bglap
Danio rerio (zebrafish): bglap

Cross-references
GO: 0008147

References
Kiefer MC et al. The cDNA and derived amino acid sequences of human and bovine bone Gla protein. Nucleic Acids Res 18:1909 (1990) PMID:2336375
